MetaCyc pathway class: Fermentation of Pyruvate

ModelSEED biochemistry holds 110 reactions in this class.

Broader classes: ; Generation of Precursor Metabolite and Energy

Narrower classes: Acetaldehyde Biosynthesis; Pyruvate Fermentation to Acetate; Pyruvate Fermentation to Acetoin; Pyruvate Fermentation to Butanol; Pyruvate Fermentation to Ehanol; pyruvate fermentation to lactate; Pyruvate Fermentation to Propanoate

Pathways whose reactions all fall in this class (56):
- acetaldehyde biosynthesis I (1 reactions)
- acetaldehyde biosynthesis II (1 reactions)
- acetate and ATP formation from acetyl-CoA I (2 reactions)
- acetate and ATP formation from acetyl-CoA II (1 reactions)
- acetate formation from acetyl-CoA (succinate) (1 reactions)
- acetoacetate degradation (to acetyl CoA) (4 reactions)
- acetylene degradation (5 reactions)
- D-sorbitol biosynthesis I (3 reactions)
- D-sorbitol degradation II (2 reactions)
- ethanol degradation I (2 reactions)
- glycolysis I (from glucose 6-phosphate) (15 reactions)
- glycolysis II (from fructose 6-phosphate) (12 reactions)
- glycolysis III (from glucose) (14 reactions)
- heterolactic fermentation (25 reactions)
- hexitol fermentation to lactate, formate, ethanol and acetate (21 reactions)
- homolactic fermentation (15 reactions)
- hydrogen production III (2 reactions)
- hydrogen production VIII (2 reactions)
- L-alanine biosynthesis II (1 reactions)
- L-alanine degradation III (1 reactions)
- mannitol degradation I (1 reactions)
- mixed acid fermentation (17 reactions)
- pentose phosphate pathway (oxidative branch) I (4 reactions)
- pyruvate fermentation to (R)-acetoin I (3 reactions)
- pyruvate fermentation to (R)-acetoin II (2 reactions)
- pyruvate fermentation to (S)-acetoin (3 reactions)
- pyruvate fermentation to acetate and alanine (4 reactions)
- pyruvate fermentation to acetate and lactate I (4 reactions)
- pyruvate fermentation to acetate and lactate II (5 reactions)
- pyruvate fermentation to acetate I (4 reactions)
- pyruvate fermentation to acetate II (3 reactions)
- pyruvate fermentation to acetate III (3 reactions)
- pyruvate fermentation to acetate IV (3 reactions)
- pyruvate fermentation to acetate V (3 reactions)
- pyruvate fermentation to acetate VI (4 reactions)
- pyruvate fermentation to acetate VII (4 reactions)
- pyruvate fermentation to acetate VIII (2 reactions)
- pyruvate fermentation to acetoin III (3 reactions)
- pyruvate fermentation to acetone (8 reactions)
- pyruvate fermentation to butanoate (9 reactions)
- pyruvate fermentation to butanol I (12 reactions)
- pyruvate fermentation to butanol II (engineered) (9 reactions)
- pyruvate fermentation to ethanol I (3 reactions)
- pyruvate fermentation to ethanol II (2 reactions)
- pyruvate fermentation to ethanol III (4 reactions)
- pyruvate fermentation to hexanol (engineered) (15 reactions)
- pyruvate fermentation to isobutanol (engineered) (7 reactions)
- pyruvate fermentation to lactate (1 reactions)
- pyruvate fermentation to opines (5 reactions)
- pyruvate fermentation to propanoate I (8 reactions)
- pyruvate fermentation to propanoate II (acrylate pathway) (5 reactions)
- reductive monocarboxylic acid cycle (3 reactions)
- superpathway of Clostridium acetobutylicum acidogenic and solventogenic fermentation (22 reactions)
- superpathway of Clostridium acetobutylicum acidogenic fermentation (11 reactions)
- superpathway of Clostridium acetobutylicum solventogenic fermentation (18 reactions)
- superpathway of fermentation (Chlamydomonas reinhardtii) (11 reactions)